Ortholog: putative membrane protein PagD
KEGG ortholog K07805
Symbol: pagD

Pathways:
- Two-component system (map02020)
